EC 4.2.1.153: 3-methylfumaryl-CoA hydratase (BRENDA)
Reaction: (S)-citramalyl-CoA = 3-methylfumaryl-CoA + H2O
Class: Lyases > Carbon-oxygen lyases > Hydro-lyases
Synonyms: mEH, mesaconyl-C4-CoA hydratase, mesaconyl-CoA hydratase, mesaconyl-coenzyme A hydratase
BRENDA pathways: ethylmalonyl-CoA pathway; methylaspartate cycle
KEGG pathways: C5-Branched dibasic acid metabolism; Glyoxylate and dicarboxylate metabolism; Microbial metabolism in diverse environments
MetaCyc pathways: crotonyl-CoA/ethylmalonyl-CoA/hydroxybutyryl-CoA cycle (engineered); ethylmalonyl-CoA pathway; glyoxylate assimilation; methylaspartate cycle

Protein:
- Cereibacter sphaeroides, Chloroflexus aurantiacus [Zarzycki 2008]
- meh (A9WC41); Chloroflexus aurantiacus [Zarzycki 2009]

Natural substrates and products:
- beta-methylmalyl-CoA -> mesaconyl-CoA + H2O; Cereibacter sphaeroides, Chloroflexus aurantiacus [Zarzycki 2008]
- mesaconyl-C4-CoA + H2O -> (S)-citramalyl-CoA; Chloroflexus aurantiacus [Zarzycki 2009]

Subunits:
- x * 30000, SDS-PAGE; Chloroflexus aurantiacus [Zarzycki 2009]
- x * 37000, SDS-PAGE; Cereibacter sphaeroides [Zarzycki 2008]
- x * 38000, SDS-PAGE; Chloroflexus aurantiacus [Zarzycki 2008]

Molecular weight:
- 30000 Da (x * 30000, SDS-PAGE); Chloroflexus aurantiacus [Zarzycki 2009]
- 37000 Da (x * 37000, SDS-PAGE); Cereibacter sphaeroides [Zarzycki 2008]
- 38000 Da (x * 38000, SDS-PAGE); Chloroflexus aurantiacus [Zarzycki 2008]

Cloning:
- expressed in Escherichia coli BL21 cells; Cereibacter sphaeroides, Chloroflexus aurantiacus [Zarzycki 2008]

Purification:
- Ni-Sepharose column chromatography; Chloroflexus aurantiacus [Zarzycki 2008]
- Ni-Sepharose column chromatography and Superdex 200 gel filtration; Cereibacter sphaeroides [Zarzycki 2008]

Names used:
- mEH; Chloroflexus aurantiacus [Zarzycki 2009]
- mesaconyl-C4-CoA hydratase; Chloroflexus aurantiacus [Zarzycki 2009]
- mesaconyl-CoA hydratase; Cereibacter sphaeroides, Chloroflexus aurantiacus [Zarzycki 2008]
- mesaconyl-coenzyme A hydratase; Cereibacter sphaeroides, Chloroflexus aurantiacus [Zarzycki 2008]

References:
[Zarzycki 2008] Zarzycki, J.; Schlichting, A.; Strychalsky, N.; Muller, M.; Alber, B.E.; Fuchs, G. Mesaconyl-coenzyme A hydratase, a new enzyme of two central carbon metabolic pathways in bacteria (2008), J. Bacteriol., 190, 1366-1374.
[Zarzycki 2009] Zarzycki, J.; Brecht, V.; Muller, M.; Fuchs, G. Identifying the missing steps of the autotrophic 3-hydroxypropionate CO2 fixation cycle in Chloroflexus aurantiacus (2009), Proc. Natl. Acad. Sci. USA, 106, 21317-21322.